Causal activity model. Organism: Homo sapiens.

1. nuclear receptor activity, enabled by VDR [PMID 10678179, PMID 12016314, PMID 17082781]
   occurs in: chromatin [PMID 12016314]
   part of: retinoic acid receptor signaling pathway [PMID 28698609]
   small-molecule activator (+): calcitriol
   directly positively regulates (+) step 2 (NCOA3 transcription coactivator activity) [PMID 10678179, PMID 12016314, PMID 17082781]
2. transcription coactivator activity, enabled by NCOA3 [PMID 9267036]
   occurs in: chromatin [PMID 9267036]
   part of: vitamin D receptor signaling pathway [PMID 9267036]

Gene products: NCOA3, VDR

Model: Vitamin-D3 binds and activates VDR nuclear receptor (human).